Curated chemical-gene interactions, Comparative Toxicogenomics Database
Organism: Homo sapiens

The compound results in increased phosphorylation of protein:
- ERBB3 (PMID 23029544)

Interactions in context:
- [the compound results in increased phosphorylation of ERBB3 protein] which results in decreased susceptibility to 2-(1H-indazol-4-yl)-6-(4-methanesulfonylpiperazin-1-ylmethyl)-4-morpholin-4-ylthieno(3,2-d)pyrimidine (PMID 23029544)
- the compound inhibits the reaction [sodium arsenite results in increased expression of HSPA1A mRNA] (PMID 25087952)
- [the compound co-treated with 2-(1H-indazol-4-yl)-6-(4-methanesulfonylpiperazin-1-ylmethyl)-4-morpholin-4-ylthieno(3,2-d)pyrimidine] results in decreased phosphorylation of MAP2K1 protein (PMID 23029544)
- [the compound co-treated with 2-(1H-indazol-4-yl)-6-(4-methanesulfonylpiperazin-1-ylmethyl)-4-morpholin-4-ylthieno(3,2-d)pyrimidine] results in decreased phosphorylation of MAP2K2 protein (PMID 23029544)

Effects on cell and tissue processes:
- the compound results in decreased neuron projection development, in Neural Stem Cells, Cells, Cultured (PMID 31332466)
- [tetrabromobisphenol A co-treated with the compound] results in decreased neuron projection development, in Neural Stem Cells, Cells, Cultured (PMID 31332466)
- the compound results in decreased neuron projection extension, in Neural Stem Cells, Cells, Cultured (PMID 31332466)
- [tetrabromobisphenol A co-treated with the compound] results in decreased neuron projection extension, in Neural Stem Cells, Cells, Cultured (PMID 31332466)
- the compound results in increased protein O-linked glycosylation, in HeLa Cells (PMID 25087952)
- the compound results in decreased response to sodium arsenite, in HeLa Cells (PMID 25087952)

Compound: N-acetylglucosaminono-1,5-lactone O-(phenylcarbamoyl)oxime (MeSH C068836)
